Organism: Homo sapiens
Location: Nucleus; Endomembrane system; Peripheral membrane protein; Apical cell membrane
General function: Involved in protein binding
Specific function: Scaffold protein that connects plasma membrane proteins with members of the ezrin/moesin/radixin family and thereby helps to link them to the actin cytoskeleton and to regulate their surface expression. Necessary for cAMP-mediated phosphorylation and inhibition of SLC9A3. May also act as scaffold protein in the nucleus
Domains: PDZ (PF00595), EBP50_C-term (PF09007)

Associated metabolites
Cyclic AMP

Gene Ontology
Function: binding; protein binding

References
PMID 15489334, PMID 18669648, PMID 15302935, PMID 15616553, PMID 15143197, PMID 9314537, PMID 9096337, PMID 19555689, PMID 16615918, PMID 9831664, PMID 9054412, PMID 9671706, PMID 10455146, PMID 15642748

Protein: Na(+)/H(+) exchange regulatory cofactor NHE-RF2 (gene SLC9A3R2, UniProt Q15599, HMDBP08153, locus 16p13.3); also called NHE3 kinase A regulatory protein E3KARP, NHERF-2, SIP-1, SRY-interacting protein 1, Sodium-hydrogen exchanger regulatory factor 2, Solute carrier family 9 isoform A3 regulatory factor 2, TKA-1, Tyrosine kinase activator protein 1